Text mining of the figure suggests these Drosophila melanogaster genes: dome, hop, Stat92E, Socs36E, chinmo, zfh1

Caption: Figure 1. The Drosophila JAK-STAT pathway. The Drosophila JAK-STAT pathway consists of three Unpaired (Upd) ligands here collectively referred to as Upd (orange). The receptor Domeless (Dome) (magenta) is activated when Upd binds. This results in activation of the JAK Hopscotch (Hop) (green), leading to tyrosine phosphorylation (brown circles) of Dome. The phosphorylated receptor serves as a docking site for a STAT92E dimer (blue). Once bound, STAT92E is phosphorylated on tyrosine 711, generating an active STAT92E dimer that translocates to the nucleus, binds to a consensus TTCNNNGAA site, and alters gene expression. Some of the best-characterized STAT92E target genes are SOCS36E, zfh1, chinmo. SOCS36E (pink) encodes a negative regulator of Dome/JAK activity. A second receptor Eye Transformer (Et) [also called Latran (Lat)] referred to as Et/Lat (red) forms heterodimers with Dome and inhibits JAK-STAT signaling.
Paper: Functions of the Drosophila JAK-STAT pathway. Marc Amoyel, et al. JAKSTAT. 2012 Jul 1;1(3):176-183. PMC3670241, F1
Pathway figure: Functions of the Drosophila JAK-STAT pathway
